Organism: Homo sapiens

Regulation collected from pathway and interaction resources:
MYB (Transcriptional activator Myb) induces transcription of [this gene product] [TransmiR; PMID 25857263]

Target: hsa-miR-486
Identifier: MIMAT0002177